Phospholipid metabolism in Staphylococcus aureus (strain MSSA476)

Class: Lipid metabolism

Member: Phosphate acyltransferase, gene plsX (SAS1163), UniProt Q6G9Y4, EC 2.3.1.274
  a fatty acyl-[ACP] + phosphate = an acyl phosphate + holo-[ACP] [RHEA:42292]
  Location: Cytoplasm
  Evidence for the pathway: by sequence model
Member: Glycerol-3-phosphate acyltransferase, gene plsY (SAS1293), UniProt Q6G9K6, EC 2.3.1.275
  an acyl phosphate + sn-glycerol 3-phosphate = a 1-acyl-sn-glycero-3-phosphate + phosphate [RHEA:34075]
  Location: Cell membrane; Multi-pass membrane protein
  Evidence for the pathway: by sequence model
